MNXR163067: Metabolism (Formation/Degradation) of TrpGlyVal

Reaction: L-valine + glycine + L-tryptophan = Tryptophanyl-Glycyl-Valine + 2 H2O
Mass and charge balanced.
Compounds:
- L-valine (MNXM199; chebi:57762), C5H11NO2, charge 0, SMILES CC(C)[C@H]([NH3+])C(=O)[O-]
- glycine (MNXM29; chebi:57305), C2H5NO2, charge 0, SMILES [NH3+]CC(=O)[O-]
- L-tryptophan (MNXM741553; chebi:57912), C11H12N2O2, charge 0, SMILES [NH3+][C@@H](CC1=CNC2=C1C=CC=C2)C(=O)[O-]
- Tryptophanyl-Glycyl-Valine (MNXM744936; biggM:trpglyval), C18H24N4O4, charge 0, SMILES CC(C)[C@@H](NC(=O)CNC(=O)[C@H](N)CC1=CNC2=C1C=CC=C2)C(=O)O
- H2O (WATER; mnx:WATER), H2O, charge 0, SMILES [H]O[H]

The same reaction in each source database:
- BiGG TRPGLYVALr (Metabolism (Formation/Degradation) of TrpGlyVal): Glycine + L-Tryptophan + L-Valine = 2 H2O H2O + Tryptophanyl-Glycyl-Valine
- VMH TRPGLYVALr: 2 Water + Tryptophanyl-Glycyl-Valine => Glycine + L-tryptophan + L-valine
